# High affinity cGMP-specific 3',5'-cyclic phosphodiesterase 9A (gene PDE9A, UniProt O76083, HMDBP00616, locus 21q22.3)

Organism: Homo sapiens
EC: 3.1.4.35
Location: Endoplasmic reticulum; Isoform PDE9A17:Cytoplasm
General function: Involved in catalytic activity
Specific function: Hydrolyzes the second messenger cGMP, which is a key regulator of many important physiological processes.
Domains: PDEase_I (PF00233)

## Reactions
Guanosine 3',5'-cyclic phosphate + Water = Guanosine monophosphate (experimental data)
Cyclic GMP + Water = Guanosine monophosphate (experimental data; R01234)

## Associated metabolites
Manganese; Adenosine monophosphate; Cyclic AMP; Cyclic GMP; Guanosine monophosphate; Water

## Pathways
Purine metabolism (map00230)

## Gene Ontology
Biological process: signal transduction; blood coagulation
Cellular component: endoplasmic reticulum; cytosol; Golgi apparatus; perinuclear region of cytoplasm; ruffle membrane
Function: hydrolase activity, acting on ester bonds; catalytic activity; hydrolase activity; phosphoric ester hydrolase activity; phosphoric diester hydrolase activity; 3',5'-cyclic-nucleotide phosphodiesterase activity; cyclic-nucleotide phosphodiesterase activity
Molecular function: metal ion binding; 3',5'-cyclic-GMP phosphodiesterase activity; 3',5'-cyclic-nucleotide phosphodiesterase activity
Process: biological regulation; regulation of biological process; regulation of cellular process; signal transduction

## References
PMID 14702039, PMID 15489334, PMID 10830953, PMID 17053785, PMID 9624146, PMID 9856478, PMID 12565835, PMID 14527714, PMID 17090334, PMID 15210993, PMID 18757755